EC 3.4.21.117: stratum corneum chymotryptic enzyme (BRENDA) (part 2 of 4)
Reaction: cleavage of proteins with aromatic side chains in the P1 position

Substrates and products (continued):
- N-carbobenzoxy-Val-Gly-Arg-4-nitroanilide + H2O -> N-carbobenzoxy-Val-Gly-Arg + 4-nitroaniline (chromogenic substrate); Homo sapiens [Franzke 1996]
- N-carbobenzoxy-Val-Gly-Arg-4-nitroanilide + H2O -> N-carbobenzoxy-Val-Gly-Arg + 4-nitroaniline (low activity); Homo sapiens [Franzke 1996]
- o-aminobenzoyl-FRAPR-(2,4-dinitrophenyl)ethylenediamine + H2O -> ? (low activity); Rattus norvegicus [El Moujahed 1990]
- o-aminobenzoyl-FRLVR-(2,4-dinitrophenyl)ethylenediamine + H2O -> o-aminobenzoyl-FR + LVR-(2,4-dinitrophenyl)ethylenediamine (low activity); Rattus norvegicus [El Moujahed 1990]
- o-aminobenzoyl-SVIRRVQ-(2,4-dinitrophenyl)ethylenediamine + H2O -> ?; Rattus norvegicus [El Moujahed 1990]
- o-aminobenzoyl-TSVIRRPQ-(2,4-dinitrophenyl)ethylenediamine + H2O -> ? (low activity); Rattus norvegicus [El Moujahed 1990]
- oxidized bovine insulin B chain + H2O -> peptides + (Tyr)26 (recombinant enzyme; product: product identification, cleavage sites are: Leu6-cysteic acid7, Tyr16-Leu17, Phe25-Tyr26, Tyr26-Tr27); Homo sapiens [Skytt 1995]
- PDETYFF + H2O -> PDETY + L-Phe-L-Phe; Homo sapiens [Oliveira 2015]
- PFR-7-amido-4-methylcoumarin + H2O -> ? (best substrate); Rattus norvegicus [El Moujahed 1990]
- Phe-7-amido-4-methylcoumarin + H2O -> Phe + 7-amino-4-methylcoumarin; Homo sapiens [Debela 2007]
- polypeptide + H2O -> peptides; Homo sapiens [Yousef 2001, Lundstrom 1991, Egelrud 1993, Skytt 1995, Tanimoto 1999]
- pro-matrix metalloproteinase-2 + H2O -> ? (KLK7 degrades, but does not activate, pro-matrix metalloproteinase-2); Homo sapiens [Ramani 2011]
- pro-matrix metalloproteinase-9 + H2O -> matrix metalloproteinase-9 (KLK7 degrades and activates pro-matrix metalloproteinase-9, cleavage occurs between Tyr443 and Gly444; product: the product is a truncated, active matrix metalloproteinase-9 lacking the C-terminal hemopexin domains which is not generated by other proteases); Homo sapiens [Ramani 2011]
- QHLY-4-nitroanilide + H2O -> QLHLY + 4-nitroaniline; Homo sapiens [de Veer 2017]
- QMELPVH + H2O -> Gln-Met + ELPVH; Homo sapiens [Oliveira 2015]
- RPKPQQFFGLM + H2O -> RPKPQQ + L-Phe + FGLM; Homo sapiens [Oliveira 2015]
- SANSNPAMAPRERKAGCKNFFWKTFTSC + H2O -> SANSNPAMAPRERKAGCKNFF + WKTFTSC; Homo sapiens [Oliveira 2015]
- SFPQVHS + H2O -> SFPQV + L-His-L-Ser; Homo sapiens [Oliveira 2015]
- somatostatin + H2O -> ?; Homo sapiens [Oliveira 2015]
- STLDWQD + H2O -> STLDW + QD; Homo sapiens [Oliveira 2015]
- STLDWQH + H2O -> STLDW + QH; Homo sapiens [Oliveira 2015]
- Substance P + H2O -> ?; Homo sapiens [Oliveira 2015]
- Suc-Leu-Leu-Val-Tyr-7-amido-4-methylcoumarin + H2O -> Suc-Leu-Leu-Val-Tyr + 7-amino-4-methylcoumarin; Homo sapiens [Ohler 2010]
- succinyl-AAPF-7-amido-4-methylcoumarin + H2O -> succinyl-AAPF + 7-amino-4-methylcoumarin; Homo sapiens [Debela 2006]
- succinyl-Ala-Ala-Pro-Phe-4-nitroanilide + H2O -> succinyl-Ala-Ala-Pro-Phe + 4-nitroaniline (chromogenic substrate); Homo sapiens [Egelrud 1993]
- succinyl-Ala-Ala-Pro-Phe-7-amido-4-methylcoumarin + H2O -> succinyl-Ala-Ala-Pro-Phe + 7-amino-4-methylcoumarin; Homo sapiens [Debela 2007]
- succinyl-Ala-Val-Pro-Phe 4-nitroanilide + H2O -> succinyl-Ala-Val-Pro-Phe + 4-nitroaniline; Homo sapiens [Debela 2007]
- succinyl-Leu-Leu-Tyr-7-amido-4-methylcoumarin + H2O -> succinyl-Leu-Leu-Tyr + 7-amino-4-methylcoumarin; Homo sapiens [Debela 2007]
- succinyl-Leu-Leu-Val-Tyr-7-amido-4-methylcoumarin + H2O -> succinyl-Leu-Leu-Val-Tyr + 7-amino-4-methylcoumarin; Homo sapiens [Arama 2015]
- succinyl-Phe-Leu-Phe-4-nitroanilide + H2O -> succinyl-Phe-Leu-Phe + 4-nitroaniline (chromogenic substrate); Homo sapiens [Franzke 1996]
- succinyl-Phe-Leu-Phe-4-nitroanilide + H2O -> succinyl-Phe-Leu-Phe + 4-nitroaniline (low activity); Homo sapiens [Franzke 1996]
- succinyl-Val-Pro-Phe-4-nitroanilide + H2O -> succinyl-Val-Pro-Phe + 4-nitroaniline (chromogenic substrate); Homo sapiens [Franzke 1996]
- succinyl-Val-Pro-Phe-4-nitroanilide + H2O -> succinyl-Val-Pro-Phe + 4-nitroaniline (low activity); Homo sapiens [Franzke 1996]
- tert-butyloxycarbonyl-Leu-Gly-Arg-7-amido-4-methylcoumarin + H2O -> tert-butyloxycarbonyl-Leu-Gly-Arg + 7-amino-4-methylcoumarin; Rattus norvegicus [El Moujahed 1990]
- tert-butyloxycarbonyl-Phe-Ser-Arg-7-amido-4-methylcoumarin + H2O -> tert-butyloxycarbonyl-Phe-Ser-Arg + 7-amino-4-methylcoumarin; Rattus norvegicus [El Moujahed 1990]
- TGQPIGI + H2O -> TGQPI + Gly-L-Ile; Homo sapiens [Oliveira 2015]
- Tyr-7-amido-4-methylcoumarin + H2O -> Tyr + 7-amino-4-methylcoumarin; Homo sapiens [Debela 2007]
- VQPFHDP + H2O -> VQPF + HDP; Homo sapiens [Oliveira 2015]
- VREHMVD + H2O -> VREHM + L-Val-L-Asp; Homo sapiens [Oliveira 2015]

Metals and ions:
- Ca2+; Homo sapiens [Ramani 2008a, Johnson 2007]
- Ca2+ (slight activation); Homo sapiens [Debela 2007]
- Ca2+ (slight enhancement of activity); Homo sapiens [Debela 2007]
- sodium chloride (inhibits the enzyme to over 60% at up to 1 M); Homo sapiens [Oliveira 2015]
- Sodium citrate (inhibits the enzyme at up to 750 mM, but not at higher concentrations); Homo sapiens [Oliveira 2015]
- Sodium sulfate (inhibits the enzyme at up to 1000 mM, but not at higher concentrations); Homo sapiens [Oliveira 2015]

Activators (+):
- KLK7 is activated by proteolytic cleavage through meprin alpha and beta, and through trypsin, overview. Cleavage by meprins enhances activation of LKL7 through trypsin; Homo sapiens [Ohler 2010]
- estrogen and glucocorticoids cause up-regulation of gene expression; Homo sapiens [Yousef 2001, Yousef 2000]
- kallikrein 5 (activates proform of kallikrein 7); Homo sapiens [Caubet 2004]
- plasmin; Homo sapiens [Ramani 2011]
- Thermolysin; Homo sapiens [Ramani 2011]

Inhibitors (-):
- inhibition assay: 15 min preincubation of the enzyme with inhibitor at 21°C; no inhibition by Mg2+, E-64, 1,10-phenanthrolin, EDTA; Homo sapiens [Franzke 1996]
- no inhibition by leupeptin; Homo sapiens [Lundstrom 1991]
- phosphoramidon inhibits thermolysin and thus activation of pro-kallikrein 7; Homo sapiens [Ramani 2008a, Johnson 2007]
- usage of the pyridoimidazodiazepinone core as a potential scaffold to develop selective and competitive reversible inhibitors, analysis of structure-activity relationships, inhibition mechanisms, and selectivity as well as cytotoxicity against selected three human cancer cell lines, i.e. the HeLa cells, prostatic PC-3 cell line, and colorectal adenocarcinoma SW-620 cells, structure-based molecular docking, overview. No inhibition by 1b, 1f, 1g, 1h, 1i, 1j, 1l, 1m, 1q, 1r, 1s, 1t, 1u, 1v, 1w, 1x, 1z, 1aa, 1ab, 1ac, 1ad, 2a, 2b, 2c, 2d, 2f, 2h, and 2i; Homo sapiens [Arama 2015]
- (4R)-4-benzyl-2-(2-methylphenyl)-3,4-dihydro-5H-pyrido[10,20:1,2]imidazo[4,5-d][1,3]diazepin-5-one; Homo sapiens [Arama 2015]
- (4S)-4-(1-naphthyl)methyl-2-(2-methylphenyl)-3,4-dihydro-5H-pyrido[10,20:1,2] imidazo[4,5-d][1,3]diazepin-5-one; Homo sapiens [Arama 2015]
- (4S)-4-(4-benzyloxy)benzyl-2-(3,4-dimethoxyphenyl)-3,4-dihydro-5H-pyrido [10,20:1,2]imidazo[4,5-d][1,3]diazepin-5-one; Homo sapiens [Arama 2015]
- (4S)-4-(4-hydroxyphenyl)-2-(3,4-dimethoxyphenyl)-3,4-dihydro-5H-pyrido [10,20:1,2]imidazo[4,5-d][1,3]diazepin-5-one; Homo sapiens [Arama 2015]
- (4S)-4-benzyl-2-(2,4-dimethylphenyl)-3,4-dihydro-5Hpyrido[10,20:1,2]imidazo [4,5-d][1,3]diazepin-5-one (cytotoxic effect); Homo sapiens [Arama 2015]
- (4S)-4-benzyl-2-(2,5-dihydroxyphenyl)-3,4-dihydro-5Hpyrido[10,20:1,2]imidazo-[4,5-d][1,3]diazepin-5-one; Homo sapiens [Arama 2015]
- (4S)-4-benzyl-2-(2,5-dimethoxyphenyl)-3,4-dihydro-5Hpyrido[10,20:1,2]imidazo [4,5-d][1,3]diazepin-5-one (cytotoxic effect); Homo sapiens [Arama 2015]
- (4S)-4-benzyl-2-(2-hydroxyphenyl)-3,4-dihydro-5H-pyrido[10,20:1,2]imidazo-[4,5-d][1,3]diazepin-5-one; Homo sapiens [Arama 2015]
- (4S)-4-benzyl-2-(2-methoxyphenyl)-3,4-dihydro-5H-pyrido[10,20:1,2]imidazo[4,5-d][1,3]diazepin-5-one; Homo sapiens [Arama 2015]
- (4S)-4-benzyl-2-(2-methylphenyl)-3,4-dihydro-5H-pyrido[1',2':1,2]imidazo[4,5-d][1,3]diazepin-5-one; Homo sapiens [Arama 2015]
- (4S)-4-benzyl-2-(2-methylpropyl)-3,4-dihydro-5H-pyrido[1',2':1,2]imidazo[4,5-d][1,3]diazepin-5-one; Homo sapiens [Arama 2015]
- (4S)-4-benzyl-2-(3,4,5-trimethoxyphenyl)-3,4-dihydro-5Hpyrido[10,20:1,2] imidazo[4,5-d][1,3]diazepin-5-one (cytotoxic effect); Homo sapiens [Arama 2015]
- (4S)-4-benzyl-2-(3,4-dimethoxyphenyl)-3,4-dihydro-5Hpyrido[10,20:1,2]imidazo [4,5-d][1,3]diazepin-5-one (mechanism of inhibition, modeling, overview. Cytotoxic effect); Homo sapiens [Arama 2015]
- (4S)-4-benzyl-2-(3,4-dimethoxyphenyl)-4,5-dihydro-3H-pyrido [10,20:1,2]imidazo[4,5-d][1,3]diazepin-5-ol; Homo sapiens [Arama 2015]
- (4S)-4-benzyl-2-(3-hydroxyphenyl)-3,4-dihydro-5H-pyrido[10,20:1,2]imidazo-[4,5-d][1,3]diazepin-5-one; Homo sapiens [Arama 2015]
- (4S)-4-benzyl-2-(3-methoxyphenyl)-3,4-dihydro-5H-pyrido[10,20:1,2]imidazo[4,5-d][1,3]diazepin-5-one; Homo sapiens [Arama 2015]
- (4S)-4-benzyl-2-(3-methylphenyl)-3,4-dihydro-5H-pyrido[1',2':1,2]imidazo[4,5-d][1,3]diazepin-5-one; Homo sapiens [Arama 2015]
- (4S)-4-benzyl-2-(4-bromophenyl)-3,4-dihydro-5H-pyrido[1',2':1,2]imidazo[4,5-d][1,3]diazepin-5-one; Homo sapiens [Arama 2015]
- (4S)-4-benzyl-2-(4-methoxyphenyl)-3,4-dihydro-5H-pyrido[1',2':1,2]imidazo[4,5-d][1,3]diazepin-5-one; Homo sapiens [Arama 2015]
- (4S)-4-benzyl-2-(4-methylphenyl)-3,4-dihydro-5H-pyrido[1',2':1,2]imidazo[4,5-d][1,3]diazepin-5-one; Homo sapiens [Arama 2015]
- (4S)-4-benzyl-2-(4-nitrophenyl)-3,4-dihydro-5H-pyrido[1',2':1,2]imidazo[4,5-d][1,3]diazepin-5-one; Homo sapiens [Arama 2015]
- (4S)-4-benzyl-2-(pyridin-3-yl)-3,4-dihydro-5H-pyrido[1',2':1,2]imidazo[4,5-d][1,3]diazepin-5-one; Homo sapiens [Arama 2015]
- (4S)-4-benzyl-2-phenyl-3,4-dihydro-5H-pyrido[1',2':1,2]imidazo[4,5-d][1,3]diazepin-5-one; Homo sapiens [Arama 2015]
- (4S)-4-benzyl-3,4-dihydro-1H-pyrido[1',2':1,2]imidazo[4,5-d][1,3]diazepine-2,5-dione; Homo sapiens [Arama 2015]
- (4S)-4-benzyloxymethyl-2-(2-methylphenyl)-3,4-dihydro-5H-pyrido[10,20:1,2] imidazo[4,5-d][1,3]diazepin-5-one; Homo sapiens [Arama 2015]
- (4S)-4-benzyloxymethyl-2-(3,4-dimethoxyphenyl)-3,4-dihydro-5H-pyrido [10,20:1,2]imidazo[4,5-d][1,3]diazepin-5-one; Homo sapiens [Arama 2015]
- (4S)-4-hydroxymethyl-2-(3,4-dimethoxyphenyl)-3,4-dihydro-5H-pyrido[10,20:1,2] imi-dazo[4,5-d][1,3]diazepin-5-one; Homo sapiens [Arama 2015]
- (4S)-4-methyl-2-(2-methylphenyl)-3,4-dihydro-5H-pyrido[10,20:1,2]-imidazo[4,5-d][1,3]diazepin-5-one; Homo sapiens [Arama 2015]
- (4S)-4-methyl-2-(3,4-dimethoxyphenyl)-3,4-dihydro-5Hpyrido[10,20:1,2] imidazo[4,5-d][1,3]diazepin-5-one; Homo sapiens [Arama 2015]
- (S)-4-benzyl-2-(3,4-dimethoxyphenyl)-3-methyl-3H-pyrido[10,20:1,2]imidazo [4,5-d][1,3]diazepin-5(4H)-one; Homo sapiens [Arama 2015]
- (S)-N-(1-(2-amino-imidazo[1,2-a]pyridin-3-yl)-1-oxo-3-phenylpropan-2-yl)-1H-pyrrole-2-carboxamide; Homo sapiens [Arama 2015]
- (S)-N-(1-(2-amino-imidazo[1,2-a]pyridin-3-yl)-1-oxo-3-phenylpropan-2-yl)-2-methylbenzamide; Homo sapiens [Arama 2015]
- (S)-N-(1-(2-amino-imidazo[1,2-a]pyridin-3-yl)-1-oxo-3-phenylpropan-2-yl)-2-phenylacetamide; Homo sapiens [Arama 2015]
- (S)-N-(1-(2-amino-imidazo[1,2-a]pyridin-3-yl)-1-oxo-3-phenylpropan-2-yl)-3,4-dimethoxybenzamide; Homo sapiens [Arama 2015]
- (S)-N-(1-(2-amino-imidazo[1,2-a]pyridin-3-yl)-1-oxo-3-phenylpropan-2-yl)-3-phenylpropanamide; Homo sapiens [Arama 2015]
- (S)-N-(1-(2-amino-imidazo[1,2-a]pyridin-3-yl)-1-oxo-3-phenylpropan-2-yl)benzamide; Homo sapiens [Arama 2015]
- (S)-N-(1-(2-amino-imidazo[1,2-a]pyridin-3-yl)-1-oxo-3-phenylpropan-2-yl)cinnamamide; Homo sapiens [Arama 2015]
- (S)-N-(1-(2-amino-imidazo[1,2-a]pyridin-3-yl)-1-oxo-3-phenylpropan-2-yl)isonicotinamide; Homo sapiens [Arama 2015]
- (S)-N-(1-(2-amino-imidazo[1,2-a]pyridin-3-yl)-1-oxo-3-phenylpropan-2-yl)picolinamide; Homo sapiens [Arama 2015]
- 1-(2-bromobenzene-1-sulfonyl)-5-methyl-3-(2-methyl-4,5-dihydro-1H-imidazol-4-yl)-1H-indole; Homo sapiens, Mus musculus [Murafuji 2019]
- 1-(2-chlorobenzene-1-sulfonyl)-5-methyl-3-(2-methyl-4,5-dihydro-1H-imidazol-4-yl)-1H-indole; Homo sapiens, Mus musculus [Murafuji 2019]
- 2-(2-fluoro-phenyl)-5,6,7,8-tertrahydro-benzol[4,5]thieno[2,3-d][1,3]oxazin-4-one; Homo sapiens [Doering 2009]
- Abz-KLASSK-Q-N-[2,4-dinitrophenyl]-ethylenediamine; Homo sapiens [Oliveira 2015]
- Abz-KLDSSK-Q-N-[2,4-dinitrophenyl]-ethylenediamine; Homo sapiens [Oliveira 2015]
- Abz-KLESSK-Q-N-[2,4-dinitrophenyl]-ethylenediamine; Homo sapiens [Oliveira 2015]
- Abz-KLGSSK-Q-N-[2,4-dinitrophenyl]-ethylenediamine; Homo sapiens [Oliveira 2015]
- Abz-KLHSSK-Q-N-[2,4-dinitrophenyl]-ethylenediamine; Homo sapiens [Oliveira 2015]
- Abz-KLISSK-Q-N-[2,4-dinitrophenyl]-ethylenediamine; Homo sapiens [Oliveira 2015]
- Abz-KLKSSK-Q-N-[2,4-dinitrophenyl]-ethylenediamine; Homo sapiens [Oliveira 2015]
- Abz-KLLSSK-Q-N-[2,4-dinitrophenyl]-ethylenediamine; Homo sapiens [Oliveira 2015]
- Abz-KLMSSK-Q-N-[2,4-dinitrophenyl]-ethylenediamine; Homo sapiens [Oliveira 2015]
- Abz-KLNSSK-Q-N-[2,4-dinitrophenyl]-ethylenediamine; Homo sapiens [Oliveira 2015]
- Abz-KLPSSK-Q-N-[2,4-dinitrophenyl]-ethylenediamine; Homo sapiens [Oliveira 2015]
- Abz-KLQSSK-Q-N-[2,4-dinitrophenyl]-ethylenediamine; Homo sapiens [Oliveira 2015]
- Abz-KLRSSK-Q-N-[2,4-dinitrophenyl]-ethylenediamine; Homo sapiens [Oliveira 2015]
- Abz-KLSSSK-Q-N-[2,4-dinitrophenyl]-ethylenediamine; Homo sapiens [Oliveira 2015]
- Abz-KLTSSK-Q-N-[2,4-dinitrophenyl]-ethylenediamine; Homo sapiens [Oliveira 2015]
- Abz-KLVSSK-Q-N-[2,4-dinitrophenyl]-ethylenediamine; Homo sapiens [Oliveira 2015]
- Abz-KLWSSK-Q-N-[2,4-dinitrophenyl]-ethylenediamine; Homo sapiens [Oliveira 2015]
- Ala-Ala-Phe-chloromethyl ketone; Homo sapiens [Debela 2007]
- Ala-Ala-Phe-chloromethylketone; Homo sapiens [Debela 2007, Debela 2008]
- alpha1-Aantichymotrypsin (99.6% inhibition at 0.00015 mM); Homo sapiens [Franzke 1996]
- alpha1-Macroglobulin (44.2% inhibition at 0.00015 mM); Homo sapiens [Franzke 1996]
- Alpha1-proteinase inhibitor (89.6% inhibition at 0.00015 mM); Homo sapiens [Franzke 1996]
- antileukoprotease; Homo sapiens [Xuan 2008]
- antileukoprotease (88.8% inhibition at 0.0022 mM); Homo sapiens [Franzke 1996]
- Aprotinin; Homo sapiens [Lundstrom 1991]
- Aprotinin (90.3% inhibition at 0.0027 mM); Homo sapiens [Franzke 1996]
- chymostatin; Homo sapiens [Lundstrom 1991, Ramani 2008a, Johnson 2007]
- chymostatin (proteolysis of both the desmosomal proteins by kallikrein 7 is effectively inhibited in the presence of chymostatin); Homo sapiens [Ramani 2008b]
- Cu2+ (inhibition at low micromolar concentrations, structural basis for inhibition, overview; strong inhibitory effect); Homo sapiens [Debela 2007]
- DMSO (catalytic activity of the protease decreases with increasing DMSO concentration); Homo sapiens [Doering 2009]
- Eglin c (99.8% inhibition at 0.00015 mM); Homo sapiens [Franzke 1996]
- elafin (33.4% inhibition at 0.0015 mM); Homo sapiens [Franzke 1996]
- FEIIKKYQ; Homo sapiens [Oliveira 2015]
- GKCLFSEPPICFPN (peptide inhibitor based on sunflower trypsin inhibitor-1); Homo sapiens [de Veer 2017]
- GKCLFSNPPICFPN (peptide inhibitor based on sunflower trypsin inhibitor-1, displays at least 1000fold selectivity over several proteases that are related by function (KLK5 and KLK14) or specificity (chymotrypsin)); Homo sapiens [de Veer 2017]
- GKCLFSSPPICFPN (peptide inhibitor based on sunflower trypsin inhibitor-1); Homo sapiens [de Veer 2017]
- LEKTI (LEKTI is expressed in stratum corneum and in stratum granulosum and is a reversible inhibitor encoded by the SPINK5 (serine protease inhibitor Kazal type 5) gene. LEKTI is a weak inhibitor toward KLK 7 but a much stronger inhibitor toward KLK5); Homo sapiens [Eissa 2008]
- LEKTI (i.e. lympho-epithelial Kazaltype-related inhibitor, a 15-domain serine proteinase inhibitor); Homo sapiens [Deraison 2007]
- LEKTI domain 6 (i.e. lympho-epithelial Kazaltype-related inhibitor domain 6, specific inhibition, interaction and binding structure analysis, overview); Homo sapiens [Fernandez 2008]
- LEKTI fragments (i.e. lympho-epithelial Kazaltype-related inhibitor fragments, furin-derived and secreted in cultured keratinocytes and in the epidermis, specifically inhibit KLK5, KLK7, and KLK14 and control desquamation through a pH-dependent interaction, overview); Homo sapiens [Deraison 2007]
- pepstatin A (weak inhibition, 23.6% inhibition at 0.1 mM); Homo sapiens [Franzke 1996]
- Soybean trypsin inhibitor (99.6% inhibition at 0.00015 mM); Homo sapiens [Franzke 1996]
- Soybean trypsin inhibitor (strong inhibition); Rattus norvegicus [El Moujahed 1990]
- Suc-Ala-Ala-Pro-Phe-chloromethylketone; Homo sapiens [Debela 2008]
- succinyl-Ala-Ala-Pro-Phe-chloromethyl ketone; Homo sapiens [Debela 2007]
- Zn2+; Homo sapiens [Lundstrom 1991]
- Zn2+ (92.6% inhibition at 0.1 mM); Homo sapiens [Franzke 1996]
- Zn2+ (inhibition at low micromolar concentrations, noncompetitive inhibition type, structural basis for inhibition involving His99, overview; strong inhibitory effect); Homo sapiens [Debela 2007]

Ki:
- inhibition kinetics with LEKTi fragments, overview; Homo sapiens [Deraison 2007]
- 0.00000014 mM for GKCLFSNPPICFPN (pH 8.0, 23°C); Homo sapiens [de Veer 2017]
- 0.00000033 mM for Eglin c (pH 8.0, 37°C); Homo sapiens [Franzke 1996]
- 0.0000014 mM for GKCLFSSPPICFPN (pH 8.0, 23°C); Homo sapiens [de Veer 2017]
- 0.0000031 mM for GKCLFSEPPICFPN (pH 8.0, 23°C); Homo sapiens [de Veer 2017]
- 0.000027 mM for Aprotinin (pH 8.0, 37°C); Homo sapiens [Franzke 1996]
- 0.0000348 mM for LEKTI; Homo sapiens [Eissa 2008]
- 0.000063 mM for antileukoprotease (pH 8.0, 37°C); Homo sapiens [Franzke 1996]
- 0.0002 mM for Abz-KLISSK-Q-N-[2,4-dinitrophenyl]-ethylenediamine (pH 7.5, 37°C); Homo sapiens [Oliveira 2015]
- 0.0003 mM for Abz-KLKSSK-Q-N-[2,4-dinitrophenyl]-ethylenediamine (pH 7.5, 37°C); Homo sapiens [Oliveira 2015]
- 0.0006 mM for Cu2+ (25°C); Homo sapiens [Debela 2007]
- 0.0006 mM for Cu2+ (apparent value); Homo sapiens [Debela 2007]
- 0.001 mM for Abz-KLMSSK-Q-N-[2,4-dinitrophenyl]-ethylenediamine (pH 7.5, 37°C); Homo sapiens [Oliveira 2015]
- 0.001 mM for Abz-KLWSSK-Q-N-[2,4-dinitrophenyl]-ethylenediamine (pH 7.5, 37°C); Homo sapiens [Oliveira 2015]
- 0.0011 mM for Abz-KLNSSK-Q-N-[2,4-dinitrophenyl]-ethylenediamine (pH 7.5, 37°C); Homo sapiens [Oliveira 2015]
- 0.0013 mM for Abz-KLHSSK-Q-N-[2,4-dinitrophenyl]-ethylenediamine (pH 7.5, 37°C); Homo sapiens [Oliveira 2015]
- 0.0015 mM for Abz-KLLSSK-Q-N-[2,4-dinitrophenyl]-ethylenediamine (pH 7.5, 37°C); Homo sapiens [Oliveira 2015]
- 0.0016 mM for Abz-KLRSSK-Q-N-[2,4-dinitrophenyl]-ethylenediamine (pH 7.5, 37°C); Homo sapiens [Oliveira 2015]
- 0.0016 mM for elafin (pH 8.0, 37°C); Homo sapiens [Franzke 1996]
- 0.0017 mM for Abz-KLVSSK-Q-N-[2,4-dinitrophenyl]-ethylenediamine (pH 7.5, 37°C); Homo sapiens [Oliveira 2015]
- 0.0018 mM for Abz-KLSSSK-Q-N-[2,4-dinitrophenyl]-ethylenediamine (pH 7.5, 37°C); Homo sapiens [Oliveira 2015]
- 0.002 mM for Abz-KLASSK-Q-N-[2,4-dinitrophenyl]-ethylenediamine (pH 7.5, 37°C); Homo sapiens [Oliveira 2015]
- 0.0022 mM for Abz-KLGSSK-Q-N-[2,4-dinitrophenyl]-ethylenediamine (pH 7.5, 37°C); Homo sapiens [Oliveira 2015]
- 0.0022 mM for Abz-KLPSSK-Q-N-[2,4-dinitrophenyl]-ethylenediamine (pH 7.5, 37°C); Homo sapiens [Oliveira 2015]
- 0.0022 mM for Abz-KLQSSK-Q-N-[2,4-dinitrophenyl]-ethylenediamine (pH 7.5, 37°C); Homo sapiens [Oliveira 2015]
- 0.0023 mM for Abz-KLTSSK-Q-N-[2,4-dinitrophenyl]-ethylenediamine (pH 7.5, 37°C); Homo sapiens [Oliveira 2015]
- 0.003 mM for Abz-KLESSK-Q-N-[2,4-dinitrophenyl]-ethylenediamine (pH 7.5, 37°C); Homo sapiens [Oliveira 2015]
- 0.0032 mM for Abz-KLDSSK-Q-N-[2,4-dinitrophenyl]-ethylenediamine (pH 7.5, 37°C); Homo sapiens [Oliveira 2015]
- 0.01 mM for Zn2+ (25°C); Homo sapiens [Debela 2007]
- 0.01 mM for Zn2+ (apparent value); Homo sapiens [Debela 2007]

IC50:
- 0.00007 mM for 2-(2-fluoro-phenyl)-5,6,7,8-tertrahydro-benzol[4,5]thieno[2,3-d][1,3]oxazin-4-one; Homo sapiens [Doering 2009]
- 0.00039 mM for 1-(2-bromobenzene-1-sulfonyl)-5-methyl-3-(2-methyl-4,5-dihydro-1H-imidazol-4-yl)-1H-indole (pH not specified in the publication, temperature not specified in the publication); Homo sapiens [Murafuji 2019]
- 0.0004 mM for 1-(2-bromobenzene-1-sulfonyl)-5-methyl-3-(2-methyl-4,5-dihydro-1H-imidazol-4-yl)-1H-indole (pH not specified in the publication, temperature not specified in the publication); Mus musculus [Murafuji 2019]
- 0.0012 mM for 1-(2-chlorobenzene-1-sulfonyl)-5-methyl-3-(2-methyl-4,5-dihydro-1H-imidazol-4-yl)-1H-indole (pH not specified in the publication, temperature not specified in the publication); Homo sapiens [Murafuji 2019]
- 0.0015 mM for 1-(2-chlorobenzene-1-sulfonyl)-5-methyl-3-(2-methyl-4,5-dihydro-1H-imidazol-4-yl)-1H-indole (pH not specified in the publication, temperature not specified in the publication); Mus musculus [Murafuji 2019]
- 0.026 mM for LEKTI domain 6; Homo sapiens [Fernandez 2008]
- 0.0335 mM for (4S)-4-benzyl-2-(3,4-dimethoxyphenyl)-3,4-dihydro-5Hpyrido[10,20:1,2]imidazo [4,5-d][1,3]diazepin-5-one (pH 8..0, 37°C); Homo sapiens [Arama 2015]
- 0.0557 mM for (4S)-4-benzyl-2-(3,4,5-trimethoxyphenyl)-3,4-dihydro-5Hpyrido[10,20:1,2] imidazo[4,5-d][1,3]diazepin-5-one (pH 8..0, 37°C); Homo sapiens [Arama 2015]
- 0.057 mM for (4S)-4-benzyl-2-(2-methylphenyl)-3,4-dihydro-5H-pyrido[1',2':1,2]imidazo[4,5-d][1,3]diazepin-5-one (pH 8..0, 37°C); Homo sapiens [Arama 2015]
- 0.068 mM for (4S)-4-benzyl-2-(4-methylphenyl)-3,4-dihydro-5H-pyrido[1',2':1,2]imidazo[4,5-d][1,3]diazepin-5-one (pH 8..0, 37°C); Homo sapiens [Arama 2015]
- 0.072 mM for (4S)-4-benzyl-2-(4-methoxyphenyl)-3,4-dihydro-5H-pyrido[1',2':1,2]imidazo[4,5-d][1,3]diazepin-5-one (pH 8..0, 37°C); Homo sapiens [Arama 2015]
- 0.0809 mM for (4S)-4-benzyl-2-(2,5-dimethoxyphenyl)-3,4-dihydro-5Hpyrido[10,20:1,2]imidazo [4,5-d][1,3]diazepin-5-one (pH 8..0, 37°C); Homo sapiens [Arama 2015]
- 0.0839 mM for (4S)-4-benzyl-2-(2,4-dimethylphenyl)-3,4-dihydro-5Hpyrido[10,20:1,2]imidazo [4,5-d][1,3]diazepin-5-one (pH 8..0, 37°C); Homo sapiens [Arama 2015]
- 0.0959 mM for (4R)-4-benzyl-2-(2-methylphenyl)-3,4-dihydro-5H-pyrido[10,20:1,2]imidazo[4,5-d][1,3]diazepin-5-one (pH 8..0, 37°C); Homo sapiens [Arama 2015]
- 0.1248 mM for (4S)-4-benzyl-2-(3-hydroxyphenyl)-3,4-dihydro-5H-pyrido[10,20:1,2]imidazo-[4,5-d][1,3]diazepin-5-one (pH 8..0, 37°C); Homo sapiens [Arama 2015]
- 0.1354 mM for (S)-N-(1-(2-amino-imidazo[1,2-a]pyridin-3-yl)-1-oxo-3-phenylpropan-2-yl)-2-methylbenzamide (pH 8..0, 37°C); Homo sapiens [Arama 2015]
- 0.1492 mM for (S)-N-(1-(2-amino-imidazo[1,2-a]pyridin-3-yl)-1-oxo-3-phenylpropan-2-yl)-2-phenylacetamide (pH 8..0, 37°C); Homo sapiens [Arama 2015]

KM:
- 0.0004 mM for Abz-MISLMKRP-Q-N-[2,4-dinitrophenyl]-ethylenediamine (pH 7.5, 37°C); Homo sapiens [Oliveira 2015]
- 0.0009 mM for Abz-AIKFFSA-Q-N-[2,4-dinitrophenyl]-ethylenediamine (pH 7.5, 37°C); Homo sapiens [Oliveira 2015]
- 0.0017 mM for Abz-NLFSSK-Q-N-[2,4-dinitrophenyl]-ethylenediamine (pH 7.5, 37°C); Homo sapiens [Oliveira 2015]
- 0.0018 mM for Abz-KLFSSK-Q-N-[2,4-dinitrophenyl]-ethylenediamine (pH 7.5, 37°C); Homo sapiens [Oliveira 2015]
- 0.0019 mM for Abz-KVFSSK-Q-N-[2,4-dinitrophenyl]-ethylenediamine (pH 7.5, 37°C); Homo sapiens [Oliveira 2015]
- 0.002 mM for Abz-GFSPFRSSRI-Q-N-[2,4-dinitrophenyl]-ethylenediamine (pH 7.5, 37°C); Homo sapiens [Oliveira 2015]
- 0.0021 mM for Abz-VLFSSK-Q-N-[2,4-dinitrophenyl]-ethylenediamine (pH 7.5, 37°C); Homo sapiens [Oliveira 2015]
- 0.0025 mM for Abz-KPFSSK-Q-N-[2,4-dinitrophenyl]-ethylenediamine (pH 7.5, 37°C); Homo sapiens [Oliveira 2015]
- 0.0027 mM for Abz-ILFSSK-Q-N-[2,4-dinitrophenyl]-ethylenediamine (pH 7.5, 37°C); Homo sapiens [Oliveira 2015]
- 0.0027 mM for Abz-KYFSSK-Q-N-[2,4-dinitrophenyl]-ethylenediamine (pH 7.5, 37°C); Homo sapiens [Oliveira 2015]
- 0.003 mM for Abz-KFFSSK-Q-N-[2,4-dinitrophenyl]-ethylenediamine (pH 7.5, 37°C); Homo sapiens [Oliveira 2015]
- 0.0032 mM for Abz-FLFSSK-Q-N-[2,4-dinitrophenyl]-ethylenediamine (pH 7.5, 37°C); Homo sapiens [Oliveira 2015]
- 0.0034 mM for Abz-HLFSSK-Q-N-[2,4-dinitrophenyl]-ethylenediamine (pH 7.5, 37°C); Homo sapiens [Oliveira 2015]
- 0.0034 mM for Abz-KLYSSK-Q-N-[2,4-dinitrophenyl]-ethylenediamine (pH 7.5, 37°C); Homo sapiens [Oliveira 2015]
- 0.0035 mM for Abz-KAFSSK-Q-N-[2,4-dinitrophenyl]-ethylenediamine (pH 7.5, 37°C); Homo sapiens [Oliveira 2015]
- 0.0041 mM for Abz-RLFSSK-Q-N-[2,4-dinitrophenyl]-ethylenediamine (pH 7.5, 37°C); Homo sapiens [Oliveira 2015]
- 0.0043 mM for Abz-ALFSSK-Q-N-[2,4-dinitrophenyl]-ethylenediamine (pH 7.5, 37°C); Homo sapiens [Oliveira 2015]
- 0.0046 mM for Abz-LLFSSK-Q-N-[2,4-dinitrophenyl]-ethylenediamine (pH 7.5, 37°C); Homo sapiens [Oliveira 2015]
- 0.0052 mM for Abz-QLFSSK-Q-N-[2,4-dinitrophenyl]-ethylenediamine (pH 7.5, 37°C); Homo sapiens [Oliveira 2015]
- 0.0059 mM for Ac-ED(5-[(2-aminoethyl)amino]naphthalene-1-sulfonic acid)KPILFRLGK(4-(4-dimethylaminophenylazo)benzoic acid)E-NH2 (kcat/KM: 170000/Msec); Homo sapiens [Doering 2009]
- 0.0062 mM for Abz-GLFSSK-Q-N-[2,4-dinitrophenyl]-ethylenediamine (pH 7.5, 37°C); Homo sapiens [Oliveira 2015]
- 0.0159 mM for Mca-Arg-Pro-Lys-Pro-Val-Glu-Nva-Trp-Arg-Lys(Dnp)-NH2; Homo sapiens [Fernandez 2008]
- 0.0402 mM for L-Tyr-7-amido-4-methylcoumarin (in 50 mM HEPES, pH 7.5, 150 mM NaCl, 0.005% Tween 20, at 25°C); Homo sapiens [Debela 2007]
- 0.0402 mM for Phe-7-amido-4-methylcoumarin (pH 7.5, 25°C); Homo sapiens [Debela 2007]
- 0.044 mM for KHLY-4-nitroanilide (pH 8.0, 23°C); Homo sapiens [de Veer 2017]
- 0.0443 mM for L-Phe-7-amido-4-methylcoumarin (in 50 mM HEPES, pH 7.5, 150 mM NaCl, 0.005% Tween 20, at 25°C); Homo sapiens [Debela 2007]
- 0.0443 mM for Phe-7-amido-4-methylcoumarin (pH 7.5, 25°C); Homo sapiens [Debela 2007]
- 0.048 mM for Ac-EFKPILWRLGC-(6-(9-oxo-9H-acridin-10-yl)-hexanoate)E-NH2 (Vmax: 12 nM/sec); Homo sapiens [Doering 2009]
- 0.048 mM for KHLF-4-nitroanilide (pH 8.0, 23°C); Homo sapiens [de Veer 2017]
- 0.049 mM for QHLY-4-nitroanilide (pH 8.0, 23°C); Homo sapiens [de Veer 2017]
- 0.069 mM for Abz-GFSPFRSSRIGEIKEETT-Q-N-[2,4-dinitrophenyl]-ethylenediamine (pH 7.5, 37°C); Homo sapiens [Oliveira 2015]
- 0.08 mM for acetyl-Phe-Val-Arg-4-nitroanilide (pH 8.0, 37°C); Homo sapiens [Franzke 1996]
- 0.22 mM for succinyl-Phe-Leu-Phe-4-nitroanilide (pH 8.0, 37°C); Homo sapiens [Franzke 1996]
- 0.304 mM for methoxy-succinyl-Arg-Pro-Tyr-7-amido-4-methylcoumarin (wild-type, pH 8.0, temperature not specified in the publication); Homo sapiens [Silva 2017]
- 0.43 mM for methoxy-succinyl-Arg-Pro-Tyr-7-amido-4-methylcoumarin (mutant S195A, pH 8.0, temperature not specified in the publication); Homo sapiens [Silva 2017]
- 0.65 mM for methoxy-succinyl-Arg-Pro-Tyr-4-nitroanilide (pH 8.0, 23°C); Homo sapiens [de Veer 2017]
- 0.65 mM for methoxy-succinyl-Arg-Pro-Tyr-4-nitroanilide (pH 8.0, 37°C); Homo sapiens [Franzke 1996]

References:
[El Moujahed 1990] El Moujahed, A.; Gutman, N.; Brillard, M.; Gauthier, F. Substrate specificity of two kallikrein family gene products isolated from the rat submandibular gland (1990), FEBS Lett., 265, 137-140.
[Yousef 2001] Yousef, G.M.; Diamandis, E.P. The new human tissue kallikrein gene family: structure, function, and association to disease (2001), Endocr. Rev., 22, 184-204.
[Lundstrom 1991] Lundstrom, A.; Egelrud, T. Stratum corneum chymotryptic enzyme: a proteinase which may be generally present in the stratum corneum and with a possible involvement in desquamation (1991), Acta Derm. Venereol., 71, 471-474.
[Egelrud 1993] Egelrud, T. Purification and preliminary characterization of stratum corneum chymotryptic enzyme: a proteinase that may be involved in desquamation (1993), J. Invest. Dermatol., 101, 200-204.
[Skytt 1995] Skytt, A.; Stromqvist, M.; Egelrud, T. Primary substrate specificity of recombinant human stratum corneum chymotryptic enzyme (1995), Biochem. Biophys. Res. Commun., 211, 586-589.
[Franzke 1996] Franzke, C.W.; Baici, A.; Bartels, J.; Christophers, E.; Wiedow, O. Antileukoprotease inhibits stratum corneum chymotryptic enzyme. Evidence for a regulative function in desquamation (1996), J. Biol. Chem., 271, 21886-21890.
[Tanimoto 1999] Tanimoto, H.; Underwood, L.J.; Shigemasa, K.; Yan Yan, M.S.; Clarke, J.; Parmley, T.H.; O'Brien, T.J. The stratum corneum chymotryptic enzyme that mediates shedding and desquamation of skin cells is highly overexpressed in ovarian tumor cells (1999), Cancer, 86, 2074-2082.
[Yousef 2000] Yousef, G.M.; Scorilas, A.; Magklara, A.; Soosaipillai, A.; Diamandis, E.P. The KLK7 (PRSS6) gene, encoding for the stratum corneum chymotryptic enzyme is a new member of the human kallikrein gene family - genomic characterization, mapping, tissue expression and hormonal regulation (2000), Gene, 254, 119-128.
[Caubet 2004] Caubet, C.; Jonca, N.; Brattsand, M.; Guerrin, M.; Bernard, D.; Schmidt, R.; Egelrud, T.; Simon, M.; Serre, G. Degradation of corneodesmosome proteins by two serine proteases of the kallikrein family, SCTE/KLK5/hK5 and SCCE/KLK7/hK7 (2004), J. Invest. Dermatol., 122, 1235-1244.
[Debela 2006] Debela, M.; Magdolen, V.; Schechter, N.; Valachova, M.; Lottspeich, F.; Craik, C.S.; Choe, Y.; Bode, W.; Goettig, P. Specificity profiling of seven human tissue kallikreins reveals individual subsite preferences (2006), J. Biol. Chem., 281, 25678-25688.
[Deraison 2007] Deraison, C.; Bonnart, C.; Lopez, F.; Besson, C.; Robinson, R.; Jayakumar, A.; Wagberg, F.; Brattsand, M.; Hachem, J.P.; Leonardsson, G.; Hovnanian, A. LEKTI fragments specifically inhibit KLK5, KLK7, and KLK14 and control desquamation through a pH-dependent interaction (2007), Mol. Biol. Cell, 18, 3607-3619.
[Debela 2007] Debela, M.; Hess, P.; Magdolen, V.; Schechter, N.M.; Steiner, T.; Huber, R.; Bode, W.; Goettig, P. Chymotryptic specificity determinants in the 1.0 A structure of the zinc-inhibited human tissue kallikrein 7 (2007), Proc. Natl. Acad. Sci. USA, 104, 16086-16091.
[Ramani 2008a] Ramani, V.C.; Haun, R.S. The extracellular matrix protein fibronectin is a substrate for kallikrein 7 (2008), Biochem. Biophys. Res. Commun., 369, 1169-1173.
[Johnson 2007] Johnson, S.K.; Ramani, V.C.; Hennings, L.; Haun, R.S. Kallikrein 7 enhances pancreatic cancer cell invasion by shedding E-cadherin (2007), Cancer, 109, 1811-1820.
[Fernandez 2008] Fernandez, I.S.; Staendker, L.; Maegert, H.J.; Forssmann, W.G.; Gimenez-Gallego, G.; Romero, A. Crystal structure of human epidermal kallikrein 7 (hK7) synthesized directly in its native state in E. coli: insights into the atomic basis of its inhibition by LEKTI domain 6 (LD6) (2008), J. Mol. Biol., 377, 1488-1497.
[Debela 2008] Debela, M.; Beaufort, N.; Magdolen, V.; Schechter, N.M.; Craik, C.S.; Schmitt, M.; Bode, W.; Goettig, P. Structures and specificity of the human kallikrein-related peptidases KLK 4, 5, 6, and 7 (2008), Biol. Chem., 389, 623-632.
[Xuan 2008] Xuan, Q.; Yang, X.; Mo, L.; Huang, F.; Pang, Y.; Qin, M.; Chen, Z.; He, M.; Wang, Q.; Mo, Z.N. Expression of the serine protease kallikrein 7 and its inhibitor antileukoprotease is decreased in prostate cancer (2008), Arch. Pathol. Lab. Med., 132, 1796-1801.
[Eissa 2008] Eissa, A.; Diamandis, E.P. Human tissue kallikreins as promiscuous modulators of homeostatic skin barrier functions (2008), Biol. Chem., 389, 669-680.
[Ramani 2008b] Ramani, V.C.; Hennings, L.; Haun, R.S. Desmoglein 2 is a substrate of kallikrein 7 in pancreatic cancer (2008), BMC Cancer, 8, 373.
[Doering 2009] Doering, K.; Meder, G.; Hinnenberger, M.; Woelcke, J.; Mayr, L.M.; Hassiepen, U. A fluorescence lifetime-based assay for protease inhibitor profiling on human kallikrein 7 (2009), J. Biomol. Screen., 14, 1-9.
[Ohler 2010] Ohler, A.; Debela, M.; Wagner, S.; Magdolen, V.; Becker-Pauly, C. Analyzing the protease web in skin: meprin metalloproteases are activated specifically by KLK4, 5 and 8 vice versa leading to processing of proKLK7 thereby triggering its activation (2010), Biol. Chem., 391, 455-460.
[Ramani 2011] Ramani, V.C.; Kaushal, G.P.; Haun, R.S. Proteolytic action of kallikrein-related peptidase 7 produces unique active matrix metalloproteinase-9 lacking the C-terminal hemopexin domains (2011), Biochim. Biophys. Acta, 1813, 1525-1531.
[Oliveira 2015] Oliveira, J.R.; Bertolin, T.C.; Andrade, D.; Oliveira, L.C.; Kondo, M.Y.; Santos, J.A.; Blaber, M.; Juliano, L.; Severino, B.; Caliendo, G.; Santagada, V.; Juliano, M.A. Specificity studies on Kallikrein-related peptidase 7 (KLK7) and effects of osmolytes and glycosaminoglycans on its peptidase activity (2015), Biochim. Biophys. Acta, 1854, 73-83.
[Arama 2015] Arama, D.; Soualmia, F.; Lisowski, V.; Longevial, J.; Bosc, E.; Maillard, L.; Martinez, J.; Masurier, N.; El Amri, C. Pyrido-imidazodiazepinones as a new class of reversible inhibitors of human kallikrein 7 (2015), Eur. J. Med. Chem., 93, 203-213.
[Murafuji 2019] Murafuji, H.; Muto, T.; Goto, M.; Imajo, S.; Sugawara, H.; Oyama, Y.; Minamitsuji, Y.; Miyazaki, S.; Murai, K.; Fujioka, H. Discovery and structure-activity relationship of imidazolinylindole derivatives as kallikrein 7 inhibitors (2019), Bioorg. Med. Chem. Lett., 29, 334-338 .
[de Veer 2017] de Veer, S.J.; Furio, L.; Swedberg, J.E.; Munro, C.A.; Brattsand, M.; Clements, J.A.; Hovnanian, A.; Harris, J.M. Selective substrates and inhibitors for kallikrein-related peptidase 7 (KLK7) shed light on KLK proteolytic activity in the stratum corneum (2017), J. Invest. Dermatol., 137, 430-439 .
[Silva 2017] Silva, L.M.; Stoll, T.; Kryza, T.; Stephens, C.R.; Hastie, M.L.; Irving-Rodgers, H.F.; Dong, Y.; Gorman, J.J.; Clements, J.A. Mass spectrometry-based determination of kallikrein-related peptidase 7 (KLK7) cleavage preferences and subsite dependency (2017), Sci. Rep., 7, 6789 .